Biosynthesis of DNA-Alkylating Antitumor Natural Products
Biosynthesis of DNA-Alkylating Antitumor Natural Products. Qiu-Yue Nie, et al. Molecules. 2022 Oct;27(19):6387. PMC9570651, F24

Proposed biosynthetic pathway of gilvocarcin V.
